SAM regulon
Clostridium difficile 630, RegPrecise 3

Biological process: Methionine biosynthesis
Effector: S-adenosylmethionine
Regulator family: RF00162
Regulog: SAM - Clostridiaceae
Regulator type: RNA regulatory element
Size: 11 genes in 6 operons
Method: comparative genomics reconstruction; positions are relative to the first gene's start codon

Regulated operons:
Operon metQ2
  Element: CTTCTTATCCAGAGT... at -219 (score 90.5)
  metQ2 (CD1653): Methionine ABC transporter substrate-binding protein
Operon metN-metP-metQ
  Element: TCTTATCAAGAGTGG... at -211 (score 91.2)
  metN (CD1489): Methionine ABC transporter ATP-binding protein
  metP (CD1490): Methionine ABC transporter permease protein
  metQ (CD1491): Methionine ABC transporter substrate-binding protein
Operon rhc-msd-metH
  Element: ATACTTATCAAGAGT... at -183 (score 33.3)
  rhc (CD3598): S-ribosylhomocysteine lyase (EC 4.4.1.21) / Autoinducer-2 production protein LuxS
  msd (CD3597): Methionine synthase activation domain (EC 2.1.1.13)
  metH (CD3596): 5-methyltetrahydrofolate--homocysteine methyltransferase (EC 2.1.1.13)
Operon metY-metA
  Element: TCTTATCCAGAGAGG... at -211 (score 87.3)
  metY (CD1825): O-acetylhomoserine sulfhydrylase (EC 2.5.1.49) / O-succinylhomoserine sulfhydrylase (EC 2.5.1.48)
  metA (CD1826): Homoserine O-succinyltransferase (EC 2.3.1.46)
Operon hom
  Element: TCTTATCAAGAGTGG... at -208 (score 91)
  hom (CD1166): Homoserine dehydrogenase (EC 1.1.1.3)
Operon metK
  Element: CCTTATCAAGAGAGG... at -239 (score 95.6)
  metK (CD0130): S-adenosylmethionine synthetase (EC 2.5.1.6)
